ModelSEED model template for human. Each reaction is followed by the functional roles that bring it into a model.

H2O + Pyruvate + Ubiquinone-8 => CO2 + Acetate + Ubiquinol-8 (rxn09167; conditional)
  requires: Pyruvate oxidase [ubiquinone, cytochrome] (EC 1.2.2.2) OR Pyruvate oxidase, CidC

The pathway above is Regulation and Cell signaling.